Reaction catalysed:
- beta-alanyl-L-lysine + H2O = beta-alanine + L-lysine
- beta-alanyl-L-ornithine + H2O = beta-alanine + L-ornithine
- beta-alanyl-L-arginine + H2O = beta-alanine + L-arginine
- N(2)-(4-aminobutanoyl)-L-lysine + H2O = 4-aminobutanoate + L-lysine
- N(2)-(4-aminobutanoyl)-L-ornithine + H2O = 4-aminobutanoate + L-ornithine
- N(2)-(4-aminobutanoyl)-L-arginine + H2O = 4-aminobutanoate + L-arginine
Rhea reactions: beta-alanyl-L-lysine + H2O = beta-alanine + L-lysine (RHEA:59608); beta-alanyl-L-ornithine + H2O = beta-alanine + L-ornithine (RHEA:59612); beta-alanyl-L-arginine + H2O = beta-alanine + L-arginine (RHEA:59616); N(2)-(4-aminobutanoyl)-L-lysine + H2O = 4-aminobutanoate + L-lysine (RHEA:59620); N(2)-(4-aminobutanoyl)-L-ornithine + H2O = 4-aminobutanoate + L-ornithine (RHEA:59624); N(2)-(4-aminobutanoyl)-L-arginine + H2O = 4-aminobutanoate + L-arginine (RHEA:59628)

Swiss-Prot proteins (2 in 2 organisms):
- Homo sapiens (Human): PM20D2 (Q8IYS1)
- Mus musculus (Mouse): Pm20d2 (A3KG59)

This is EC 3.4.13.4, Xaa-Arg dipeptidase.
Other names: aminoacyl-lysine dipeptidase; N(2)-(4-amino-butyryl)-L-lysine hydrolase; X-Arg dipeptidase
Class: Hydrolases (EC 3.-.-.-) > Acting on peptide bonds (peptidases) (EC 3.4.-.-) > Dipeptidases (EC 3.4.13.-)
Comments:
- Widely distributed in mammals.
